Pathway figure: Integrated analysis of the transcriptome and metabolome of purple and green leaves of Tetrastigma hemsleyanum reveals gene expression patterns involved in anthocyanin biosynthesis
Paper: Integrated analysis of the transcriptome and metabolome of purple and green leaves of Tetrastigma hemsleyanum reveals gene expression patterns involved in anthocyanin biosynthesis. Jianli Yan, et al. PLoS One. 2020;15(3):e0230154. PMC7062267, F7

Caption: This pathway is constructed based on the KEGG pathway. Each coloured cell represents the normalized intensity of each compound ion according to the colour scale (three biological replicates×two cultivars, n = 6). The expression levels of chalcone synthase (CHS), chalcone isomerase (CHI), flavanone 3-hydroxylase (F3H), flavonoid 3′-hydroxylase (F3'H), flavonoid 3′,5′-hydroxylase (F3'5'H), dihydroflavonol 4-reductase (DFR), anthocyanidin synthase (ANS) and flavonoid 3-O-glucosyltransferase (UFGT) are shown.
